Ascorbic Acid
Dicentrarchus labrax, Comparative Toxicogenomics Database, MeSH D001205

Ascorbic Acid results in decreased expression of mRNA:
- GLA, RARG, TRPV6, VDRB (PMID 21281732)

Ascorbic Acid affects the expression of mRNA:
- BMP4, IGF1, PPARG (PMID 21281732)

Ascorbic Acid results in increased expression of mRNA:
- SLC23A1 (PMID 21281732)
